Pathway figure: Distinct metabolic pathways in cancer cells and their connection to epigenetic modifications
Paper: Reciprocal Regulation of Metabolic Reprogramming and Epigenetic Modifications in Cancer. Xilan Yu, et al. Front Genet. 2018;9:394. PMC6156463, F5
Automatic matches of the figure's words to Homo sapiens gene names (unchecked): HK2, HK1, NAMPT, MTOR, IDH1, MTAP, PRMT5, PCK1, LDHA, MDH1, PDC, ACLY, MDH2, ACSS2, IDH2, GLS, F5, SLC1A5

Caption: The distinct metabolic pathways in cancer cells and their connection to epigenetic modifications. Cancer cells have increased glucose and glutamine uptake, leading to accelerated glycolysis and biomass accumulation. PI3K/AKT is activated by growth factors to regulate glycolysis and acetyl-CoA generation. AKT induces the expression of GLUT1 to increase glucose uptake and phosphorylates HK1 and PFK to enhance aerobic glycolysis. AKT phosphorylates ACLY to increase acetyl-CoA production. Increased lactate dehydrogenase (LDH) activity and decreased pyruvate dehydrogenase (PDC) activity result in increased lactate export, attenuated TCA cycle and diversion of glycolysis to pentose phosphate pathway. ACLY, ACSS2 and PDC contribute to nuclear acetyl-CoA production and subsequent histone acetylation. Glycolysis is increased in cancer cells with NAD+ converted to NADH, leading to reduced NAD+/NADH ratio and downregulated activity of sirtuins, which results in histone hyperacetylation and dysregulation of gene expression. Serine and one-carbon metabolism is also accelerated in cancer cells to produce SAM, which is controlled by LKB-AMPK-mTOR pathway. α-KG is primarily produced by transamination of glutamate derived from glutamine in cancer cells. Mutations of IDH1/2 lead to accumulation of 2-HG, which increases histone methylation by inhibiting α-KG dependent enzymes. The potential targets for anti-cancer therapy were labeled in red color. ACSS2, acetyl-CoA synthetase short chain family member 2; AMPK, AMP-activated protein kinase; F-6-P, fructose-6-phosphate; FBP, fructose-1,6-biphosphate; GA3P, glyceraldehyde-3-phosphate; G-6-P, glucose-6-phosphate; Gln, glutamine; Glu, glutamate; HK1/2, hexokinase 1/2; LDHA, lactate dehydrogenase; MCT1, monocarboxylate transporter 1; MCT4, monocarboxylate transporter 4; MDH1, malate dehydrogenase 1; Mut IDH1/2, mutated isocitrate dehydrogenase 1 and 2; MTA, 5′-methylthioadenosine; MTAP, MTA phosphorylase; NAM, nicotinamide; NAMPT, nicotinamide phosphoribosyltransferase; NMNATs, nicotinamide mononucleotide adenylyltransferases; PCK1, phosphoenolpyruvate carboxykinase 1; PDC, pyruvate dehydrogenase complex; PEP, phosphoenolpyruvate; PFK, phosphofructokinase; PI3K, phosphoinositide 3-kinase; PKM2, pyruvate kinase M2; PRMT5, arginine methyltransferase 5; PRPP, phosphoribosyl pyrophosphate; α-KG, α-ketoglutarate; 2-HG, 2-hydroxyglutarate; 3-P-G, 3-phosphoglycerate; ACLY, ATP-citrate lyase.
